Equation: a beta-D-Gal-(1->4)-beta-D-GlcNAc-(1->3)-beta-D-Gal-(1->4)-beta-D-GlcNAc derivative + UDP-N-acetyl-alpha-D-glucosamine = a beta-D-Gal-(1->4)-beta-D-GlcNAc-(1->3)-[beta-D-GlcNAc-(1->6)]-beta-D-Gal-(1->4)-N-acetyl-beta-D-GlcNAc derivative + UDP + H(+)
Left side:
- a beta-D-Gal-(1->4)-beta-D-GlcNAc-(1->3)-beta-D-Gal-(1->4)-beta-D-GlcNAc derivative [β-D-galactosyl-(1→4)-N-acetyl-β-D-glucosaminyl-(1→3)-β-D-galactosyl-(1→4)-N-acetyl-β-D-glucosaminide]: CHEBI:138371; formula C28H47N2O21R, charge 0; SMILES *O[C@@H]1O[C@H](CO)[C@@H](O[C@@H]2O[C@H](CO)[C@H](O)[C@H](O[C@@H]3O[C@H](CO)[C@@H](O[C@@H]4O[C@H](CO)[C@H](O)[C@H](O)[C@H]4O)[C@H](O)[C@H]3NC(C)=O)[C@H]2O)[C@H](O)[C@H]1NC(C)=O
- UDP-N-acetyl-alpha-D-glucosamine [UDP-N-acetyl-α-D-glucosamine(2−)]: CHEBI:57705; formula C17H25N3O17P2, charge -2; SMILES CC(=O)N[C@H]1[C@@H](OP(=O)([O-])OP(=O)([O-])OC[C@H]2O[C@@H](n3ccc(=O)[nH]c3=O)[C@H](O)[C@@H]2O)O[C@H](CO)[C@@H](O)[C@@H]1O
Right side:
- a beta-D-Gal-(1->4)-beta-D-GlcNAc-(1->3)-[beta-D-GlcNAc-(1->6)]-beta-D-Gal-(1->4)-N-acetyl-beta-D-GlcNAc derivative [β-D-galactosyl-(1→4)-N-acetyl-β-D-glucosaminyl-(1→3)-[N-acetyl-β-D-glucosaminyl-(1→6)]-β-D-galactosyl-(1→4)-N-acetyl-β-D-glucosaminide]: CHEBI:138372; formula C36H60N3O26R, charge 0; SMILES *O[C@@H]1O[C@H](CO)[C@@H](O[C@@H]2O[C@H](CO[C@@H]3O[C@H](CO)[C@@H](O)[C@H](O)[C@H]3NC(C)=O)[C@H](O)[C@H](O[C@@H]3O[C@H](CO)[C@@H](O[C@@H]4O[C@H](CO)[C@H](O)[C@H](O)[C@H]4O)[C@H](O)[C@H]3NC(C)=O)[C@H]2O)[C@H](O)[C@H]1NC(C)=O
- UDP [UDP(3−)]: CHEBI:58223; formula C9H11N2O12P2, charge -3; SMILES O=c1ccn([C@@H]2O[C@H](COP(=O)([O-])OP(=O)([O-])[O-])[C@@H](O)[C@H]2O)c(=O)[nH]1
- H(+) [hydron]: CHEBI:15378; formula H, charge 1; SMILES [H+]
Reaction SMILES (left to right): *O[C@@H]1O[C@H](CO)[C@@H](O[C@@H]2O[C@H](CO)[C@H](O)[C@H](O[C@@H]3O[C@H](CO)[C@@H](O[C@@H]4O[C@H](CO)[C@H](O)[C@H](O)[C@H]4O)[C@H](O)[C@H]3NC(C)=O)[C@H]2O)[C@H](O)[C@H]1NC(C)=O.CC(=O)N[C@H]1[C@@H](OP(=O)([O-])OP(=O)([O-])OC[C@H]2O[C@@H](N3C=CC(=O)NC3=O)[C@H](O)[C@@H]2O)O[C@H](CO)[C@@H](O)[C@@H]1O>>*O[C@@H]1O[C@H](CO)[C@@H](O[C@@H]2O[C@H](CO[C@]3([H])O[C@H](CO)[C@@H](O)[C@H](O)[C@H]3NC(C)=O)[C@H](O)[C@H](O[C@@H]3O[C@H](CO)[C@@H](O[C@@H]4O[C@H](CO)[C@H](O)[C@H](O)[C@H]4O)[C@H](O)[C@H]3NC(C)=O)[C@H]2O)[C@H](O)[C@H]1NC(C)=O.O=C1C=CN([C@@H]2O[C@H](COP(=O)([O-])OP(=O)([O-])[O-])[C@@H](O)[C@H]2O)C(=O)N1.[H+]
Status: approved, chemically balanced.
Specific form of: a beta-D-galactosyl-(1->4)-N-acetyl-beta-D-glucosaminyl derivative + UDP-N-acetyl-alpha-D-glucosamine = an N-acetyl-beta-D-glucosaminyl-(1->6)-beta-D-galactosyl-(1->4)-N-acetyl-beta-D-glucosaminyl derivative + UDP + H(+) (RHEA:17413)

Enzymes curated in Swiss-Prot (15 proteins, 13 organisms):
- Bovine herpesvirus 4 (strain V. test) (BoHV-4) (Movar virus): Bo17 (Q9IZK2; experimental; PMID:10811884)
- Homo sapiens (Human): GCNT3 (O95395; experimental; PMID:9915862); GCNT2 (Q8N0V5; experimental; PMID:12424189, PMID:8449405)
- Bos grunniens (Wild yak) (Bos mutus grunniens): GCNT3 (Q866Z5; by similarity)
- Bos taurus (Bovine): GCNT3 (Q7YQE1; by similarity)
- Bovine herpesvirus 4 (BoHV-4) (Movar virus): Bo17 (Q80RC7; by similarity)
- Bovine herpesvirus 4 (strain DN-599) (BoHV-4) (Movar virus): Bo17 (Q99CW3; by similarity)
- Bovine herpesvirus 4 (strain LVR140) (BoHV-4) (Movar virus): Bo17 (Q805R1; by similarity)
- Bubalus bubalis (Domestic water buffalo): GCNT3 (Q1M0V6; by similarity)
- Mus musculus (Mouse): Gcnt2 (P97402; by similarity); Gcnt3 (Q5JCT0; by similarity)
- Ovis aries (Sheep): GCNT3 (Q866Z6; by similarity)
- Rattus norvegicus (Rat): Gcnt3 (Q8CH87; by similarity)
- Syncerus caffer (African buffalo): GCNT3 (Q866Z4; by similarity)
- Xenopus laevis (African clawed frog): gcnt3 (Q5U258; by similarity)

Literature: PMID:6490658, PMID:9915862, PMID:10811884, PMID:6219989, PMID:6238026, PMID:10092606, PMID:7579796, PMID:9188700

Enzyme classification: EC 2.4.1.150, N-acetyllactosaminide beta-1,6-N-acetylglucosaminyltransferase
Gene Ontology function: GO:0008109 N-acetyllactosaminide beta-1,6-N-acetylglucosaminyltransferase activity
Cross-references: MetaCyc 2.4.1.150-RXN; KEGG R11879
Rhea entry RHEA:54820.
